# SAM_alpha regulon

Organism: Rhodopseudomonas palustris CGA009
Source: RegPrecise 3
Regulator type: RNA regulatory element
Size: 3 genes in 2 operons
Method: comparative genomics reconstruction; positions are relative to the first gene's start codon

Regulated operons:
- metY. Element: ACTTATCCCGTGGTG... at -153 (score 86.2). Genes: metY (RPA4766): O-succinylhomoserine sulfhydrylase (EC 2.5.1.48) / O-acetylhomoserine sulfhydrylase (EC 2.5.1.49).
- metX-metW. Element: AACCAGAACTCGTGG... at -184 (score 80.2). Genes: metX (RPA4437): Homoserine O-acetyltransferase (EC 2.3.1.31); metW (RPA4436): Methionine biosynthesis protein MetW.

Biological process: Methionine biosynthesis
Effector: S-adenosylmethionine
Regulator family: RF00521
Regulog: SAM_alpha - Rhizobiales
